Subunit: SLC28A3
Organism: Homo sapiens

Complexes listed under this subunit:
1. SLC28A3 x3 [PDB; PDB:6ksw]